ASF1A: pathway-derived functional interactions
Reactome functional interaction network. Organism: Homo sapiens.

- ASF1A is acted on by [activation] RB1.
- ASF1A is functionally linked, without direction, to [activation, inhibition] TP53.
- ASF1A is functionally linked, without direction, to [same complex, shared input] CABIN1, HIRA, HMGA1, HMGA2, UBN1.
- ASF1A is functionally linked, without direction, to [shared input] H1-0.
- ASF1A is inhibited by (-) [inhibition] EP400, LMNB1.